4-Hydroxy-6-methylpretetramide
KEGG compound C06628
Also called: 1,3,4,10,11,12-Hexahydroxy-6-methyltetracene-2-carboxamide

Properties
- Formula: C20H15NO7
- Exact mass: 381.0849
- Mol weight: 381.33

Reactions
- 4-Hydroxy-6-methylpretetramide + NADPH + Oxygen + H+ <=> 4-Keto-anhydrotetracycline + NADP+ + H2O (R05462, EC 1.14.13.233)
- 6-Methylpretetramide + NADPH + Oxygen + H+ <=> 4-Hydroxy-6-methylpretetramide + NADP+ + H2O (R05463, EC 1.14.13.232)

Pathways
- Tetracycline biosynthesis (map00253)
- Biosynthesis of type II polyketide products (map01057)
- Metabolic pathways (map01100)
- Biosynthesis of secondary metabolites (map01110)

Modules
- Tetracycline/oxytetracycline biosynthesis, pretetramide => tetracycline/oxytetracycline (M00780)
- Chlortetracycline biosynthesis, pretetramide => chlortetracycline (M00823)

Cross-references
- PubChem: 8854
- ChEBI: 28464
- J-GLOBAL: J147.317D
